One subsystem of Recon 2, a genome-scale metabolic model of Homo sapiens, version 2.04: 20 reactions and 28 genes.

- ATP + CoA + Citrate -> ADP + phosphate + Acetyl-CoA + Oxaloacetate in the cytosol. ATP-Citrate lyase (EC 2.3.3.8), encoded by (ACLY) or (ACLY). PMID 2295639. ATP dependent citrate lyase.  Reaction is reversible in KEGG (new EC 2.3.3.8) NCD
- NAD+ + (S)-malate(2-) <-> H+ + NADH + Oxaloacetate in the cytosol. malate dehydrogenase (EC 1.1.1.37), encoded by (MDH1B) or (MDH1). PMID 15565635, 9933076.
- Citrate <-> Isocitrate in the cytosol. aconitase (EC 4.2.1.3), encoded by (IREB2) or (ACO1). PMID 10419470, 17244191, 17244192. SMP. Biochemical
- NADP+ + Isocitrate -> NADPH + 2-Oxoglutarate + CO2 in the cytosol. isocitrate dehydrogenase (NADP) (EC 1.1.1.42), encoded by IDH1. PMID 10521434. Two reactions (ICDH1 and ICDH2) for isocitrate dehydrogenase
- Citrate -> acetate + Oxaloacetate in the cytosol. Citrate lyase (EC 4.1.3.6), encoded by (CLYBL) or (CLYBL). PMID 11741334.
- H2O + Fumarate <-> (S)-malate(2-) in the cytosol. fumarase (EC 4.2.1.2), encoded by FH.
- NADP+ + Isocitrate -> 2-Oxoglutarate + CO2 + NADPH in the peroxisome. Isocitrate dehydrogenase (NADP+) (EC 1.1.1.42), encoded by IDH1. PMID 10521434. Strathern indicates this reaction as irreversible. It may be reversible. Location is the peroxisomal matrix (MIPS). IF
- FAD + Succinate <-> FADH2 + Fumarate in the mitochondrion. succinate dehydrogenase (EC 1.3.99.1), encoded by SDHA and SDHD and SDHC and SDHB. PMID 6945861. NCD. Biochemical, Genetic
- H2O + Fumarate <-> (S)-malate(2-) in the mitochondrion. fumarase, mitochondrial (EC 4.2.1.2), encoded by FH. PMID 16774737, 17111171, 17111172. IF. Biochemical
- NAD+ + (S)-malate(2-) <-> H+ + NADH + Oxaloacetate in the mitochondrion. malate dehydrogenase, mitochondrial (EC 1.1.1.37), encoded by (MDH2) or (MDH1). PMID 15565635, 9933076. IF. Biochemical
- H2O + Acetyl-CoA + Oxaloacetate -> H+ + CoA + Citrate in the mitochondrion. citrate synthase (EC 4.1.3.7), encoded by (CS) or (CS). PMID 16006620, 9933076. IF old EC number (4.1.3.7) is obsolete -- transferred to 2.3.3.1 NCD. Biochemical
- Citrate <-> Isocitrate in the mitochondrion. Aconitate hydratase (EC 4.2.1.3), encoded by (ACO2) or (ACO1). PMID 10419470, 17244191, 17244192. IF. Biochemical
- NAD+ + Isocitrate -> 2-Oxoglutarate + CO2 + NADH in the mitochondrion. Isocitrate dehydrogenase (NAD+) (EC 1.1.1.41), encoded by (IDH3G and IDH3B and IDH3A) or (IDH3B and IDH3G and IDH3A) or (IDH3B and IDH3G and IDH3A) or (IDH3B and IDH3G and IDH3A) or (IDH3G and IDH3A and IDH3B) or (IDH3G and IDH3A and IDH3B). PMID 10601238, 14555658. The reaction may be reversible. Strathern shows the reactions as irreversible. IF. Biochemical, Genetic
- 2-Oxoglutarate + CoA + NAD+ -> CO2 + NADH + Succinyl-CoA in the mitochondrion. 2-oxoglutarate dehydrogenase (EC 2.3.1.61), encoded by (OGDH) and (DLD and PDHX) and (DLST) or (OGDH) and (DLD and PDHX) and (DLST). PMID 1542694. EC taken from Ligand TV. Genetic
- CoA + GTP + Succinate <-> phosphate + GDP + Succinyl-CoA in the mitochondrion. Succinate--CoA ligase (GDP-forming) (EC 6.2.1.4), encoded by SUCLG1 and SUCLG2. PMID 9765291.
- CoA + ATP + Succinate <-> ADP + phosphate + Succinyl-CoA in the mitochondrion. Succinate--CoA ligase (ADP-forming) (EC 6.2.1.5), encoded by SUCLG1 and SUCLA2. PMID 9765291. MIPS: cofactor ATP IF changed EC from 6.2.1.4 to 6.2.1.5 - NCD
- NADP+ + Isocitrate <-> NADPH + 2-Oxoglutarate + CO2 in the mitochondrion. Isocitrate dehydrogenase (NADP+) (EC 1.1.1.42), encoded by IDH2. PMID 12234803, 8187868. The reaction may be reversible. Strathern shows the reaction as irreversible. IF
- 2-Oxoglutarate + L-alanine <-> L-glutamate(1-) + pyruvate in the mitochondrion. L-Alanine:2-oxoglutarate aminotransferase Glutamate metabolism / Alanine and aspartate metabolism EC:2.6.1.2, encoded by GPT2 or GPT. PMID 15663181, 2088925, 454616.
- ubiquinone-10 + Succinate -> Ubiquinol-10 + Fumarate in the mitochondrion. Succinate:ubiquinone oxidoreductase Citrate cycle (TCA cycle) EC:1.3.5.1, encoded by SDHA and SDHB and SDHC and SDHD. PMID 2843227.
- NAD+ + (S)-malate(2-) <-> H+ + NADH + Oxaloacetate in the peroxisome. malate dehydrogenase, peroxisomal, no gene assigned. PMID 17173541. added during gap filling. Assumption that such a reaction can exist. Mamalian peroxisome do not contain malate dehydrogenase.

Genes: ACLY, IREB2, ACO1, ACO2, OGDH, DLD, PDHX, DLST, CLYBL, CS, FH, IDH3G, IDH3B, IDH3A, IDH1, IDH2, MDH1B, MDH1, MDH2, SDHA, SDHD, SDHC, SDHB, SUCLG1, SUCLG2, SUCLA2, GPT2, GPT

Subsystem: Citric acid cycle